# aklanonic acid methyl ester cyclase
EC 5.5.1.23
Class: Isomerases > Intramolecular lyases > Intramolecular lyases (only sub-subclass identified to date)
Systematic name: aklaviketone lyase (ring-opening)
Also called: dauD (gene name); aknH (gene name); dnrD (gene name); methyl aklanonate cyclase; methyl aklanonate-aklaviketone isomerase (cyclizing); aklaviketone lyase (decyclizing)

Reaction:
aklaviketone = methyl aklanonate

Reactions in KEGG:
Methyl nogalonate <=> Auraviketone (R06676)
Methyl aklanonate <=> Aklaviketone (R06681)

Substrates:
aklaviketone

Products:
methyl aklanonate

Pathways:
Biosynthesis of type II polyketide products (map01057)
Metabolic pathways (map01100)
Biosynthesis of secondary metabolites (map01110)

Comment:
The enzyme is involved in the biosynthesis of aklaviketone, an intermediate in the biosynthetic pathways leading to formation of several anthracycline antibiotics, including aclacinomycin, daunorubicin and doxorubicin.

Orthologs:
nogalonic acid methyl ester cyclase / aklanonic acid methyl ester cyclase (snoaL, dnrD, K15943)

History:
EC 5.5.1.23 created 2013, modified 2014

References:
Dickens ML et al. Analysis of clustered genes encoding both early and late steps in daunomycin biosynthesis by Streptomyces sp. strain C5. J Bacteriol 177:536-43 (1995) PMID:7836284
Kendrew SG et al. DnrD cyclase involved in the biosynthesis of doxorubicin: purification and characterization of the recombinant enzyme. Biochemistry 38:4794-9 (1999) PMID:10200167
Kallio P et al. Crystal structure of the polyketide cyclase AknH with bound substrate and product analogue: implications for catalytic mechanism and product stereoselectivity. J Mol Biol 357:210-20 (2006) PMID:16414075
